A biochemical reaction

Equation:
Quercetin 3-O-beta-D-glucosyl-(1->2)-beta-D-glucoside + UDP-glucose <=> Quercetin 3-sophorotrioside + UDP

Compounds:
UDP (C00015, C9H14N2O12P2)
UDP-glucose (C00029, C15H24N2O17P2)
Quercetin 3-O-beta-D-glucosyl-(1->2)-beta-D-glucoside (C12667, C27H30O17)
Quercetin 3-sophorotrioside (C12668, C33H40O22)

Substrate-product pairs:
UDP / UDP-glucose (RC00005)
Quercetin 3-O-beta-D-glucosyl-(1->2)-beta-D-glucoside / Quercetin 3-sophorotrioside (RC00049)

Pathways:
Flavone and flavonol biosynthesis (map00944)

This reaction is UDP-glucose:flavonol-3-O-beta-D-glucosyl-(1->2)-beta-D-glucoside 2'''-O-beta-D-glucosyltransferase.
KEGG reaction R06813

Enzymes:
flavonol-3-O-glycoside glucosyltransferase (EC 2.4.1.240)

Comment:
flavonol-3-O-glycoside glucosyltransferase
